# T-box(Trp) - Streptococcaceae

Organism: Streptococcaceae
Source: RegPrecise 3
Regulator type: RNA regulatory element
Genomes: Streptococcus pyogenes M1 GAS (1 genes); Streptococcus pneumoniae TIGR4 (10 genes); Streptococcus mutans UA159 (8 genes); Streptococcus uberis 0140J (1 genes); Lactococcus lactis subsp. cremoris SK11 (4 genes); Lactococcus lactis subsp. lactis Il1403 (10 genes); Streptococcus thermophilus CNRZ1066 (9 genes); Streptococcus mitis B6 (3 genes); Streptococcus sanguinis SK36 (9 genes); Streptococcus suis 05ZYH33 (5 genes); Streptococcus gordonii str. Challis substr. CH1 (11 genes); Streptococcus dysgalactiae subsp. equisimilis GGS_124 (1 genes); Streptococcus equi subsp. zooepidemicus MGCS10565 (1 genes); Streptococcus gallolyticus UCN34 (9 genes)

Regulated gene orthologs, most conserved first:
- trpS (Tryptophanyl-tRNA synthetase (EC 6.1.1.2) ## type 2): 9 of 14 genomes (SPy2207, SUB1863, LACR_0058, L0358, str2018, SSU05_2184, SDEG_2167, Sez_1954, GALLO_2256)
- trpE (Anthranilate synthase, aminase component (EC 4.1.3.27) # TrpAa): 8 of 14 genomes (SP_1817, SMU.532, LACR_1560, L0054, str1593, SSA_0632, SGO_0657, GALLO_0583)
- trpG (Anthranilate synthase, amidotransferase component (EC 4.1.3.27) @ Para-aminobenzoate synthase, amidotransferase component (EC 2.6.1.85) # TrpAb@PabAb): 8 of 14 genomes (SP_1816, SMU.533, LACR_1559, L0053, str1592, SSA_0633, SGO_0658, GALLO_0584)
- trpD (Anthranilate phosphoribosyltransferase (EC 2.4.2.18)): 8 of 14 genomes (SP_1815, SMU.534, LACR_1558, L0052, str1591, SSA_0634, SGO_0659, GALLO_0585)
- trpC (Indole-3-glycerol phosphate synthase (EC 4.1.1.48)): 7 of 14 genomes (SP_1814, SMU.535, L0051, str1590, SSA_0635, SGO_0660, GALLO_0586)
- trpF (Phosphoribosylanthranilate isomerase (EC 5.3.1.24)): 7 of 14 genomes (SP_1813, SMU.536, L0050, str1589, SSA_0636, SGO_0661, GALLO_0587)
- trpB (Tryptophan synthase beta chain (EC 4.2.1.20)): 7 of 14 genomes (SP_1812, SMU.537, L0049, str1588, SSA_0637, SGO_0662, GALLO_0588)
- trpA (Tryptophan synthase alpha chain (EC 4.2.1.20)): 7 of 14 genomes (SP_1811, SMU.538, L0048, str1587, SSA_0638, SGO_0663, GALLO_0589)
- trpX (Predicted ABC transporter for tryptophane, substrate-binding protein TrpX): 5 of 14 genomes (SP_1069, smi_0988, SSA_0908, SSU05_1487, SGO_0856)
- trpY (Predicted ABC transporter for tryptophane, permease protein TrpY): 4 of 14 genomes (SP_1070, smi_0989, SSU05_1486, SGO_0857)
- trpZ (Predicted ABC transporter for tryptophane, ATP-binding protein TrpZ): 4 of 14 genomes (SP_1071, smi_0990, SSU05_1485, SGO_0858)
- tyrA (Chorismate mutase I (EC 5.4.99.5)): 3 of 14 genomes (SMU.531, str1594, GALLO_0582)
- trpB2 (Tryptophan synthase beta chain (EC 4.2.1.20)): 2 of 14 genomes (SSA_0631, SGO_0656)
- yojC (Acetyltransferase (EC 2.3.1.-)): 1 of 14 genomes (L96054)
- yojB (Acetyltransferase (EC 2.3.1.-)): 1 of 14 genomes (L95697)

Biological process: Amino acid metabolism
Effector: Trp-tRNA
Regulator family: RF00230
